RHEA:79439: 3-hydroxy-3-(4-hydroxy-3-methoxyphenyl)propanoate = vanillin + acetate

Left side:
- 3-hydroxy-3-(4-hydroxy-3-methoxyphenyl)propanoate: CHEBI:229973; formula C10H11O5, charge -1; SMILES COc1cc(C(O)CC(=O)[O-])ccc1O
Right side:
- vanillin: CHEBI:18346; formula C8H8O3, charge 0; SMILES COc1cc(C=O)ccc1O
- acetate: CHEBI:30089; formula C2H3O2, charge -1; SMILES CC(=O)[O-]
Reaction SMILES (left to right): COC1=C(O)C=CC(C(O)CC(=O)[O-])=C1>>[H]C(=O)C1=CC(OC)=C(O)C=C1.CC(=O)[O-]
Status: approved, chemically balanced.
Comment: RHEA:79439 part of RHEA:76491

Enzymes curated in Swiss-Prot (2 proteins, 2 organisms):
- Glechoma hederacea (Ground-ivy): VAN, Vanillin synthase, chloroplastic (A0A068CNX1; physiological direction left-to-right; experimental; PMID:24941968)
- Vanilla planifolia (Vanilla): VAN, Vanillin synthase, chloroplastic (A0A0F7G352; physiological direction left-to-right; experimental; PMID:24941968, PMID:29186560)

Literature: PMID:24941968, PMID:28357540
